# Tasurgratinib (INN)
KEGG drug D12404

Properties
* Formula: C32H37N5O6
* Exact mass: 587.2744
* Mol weight: 587.67

Efficacy
* Antineoplastic, Receptor tyrosine kinase inhibitor

Targets
* FGFR1 (CD331)
* FGFR2 (CD332)
* FGFR3 (CD333)

Pathways of the targets
* Ras signaling pathway (hsa04014)
* PI3K-Akt signaling pathway (hsa04151)
* Pathways in cancer (hsa05200)

Class
* Antineoplastic
* DG01918  Tyrosine kinase inhibitor
* DG01917  Receptor tyrosine kinase inhibitor

Classification
* Drug groups > Antineoplastic > DG01918  Tyrosine kinase inhibitor > DG01917  Receptor tyrosine kinase inhibitor > DG03234  Tasurgratinib
* Target-based classification of drugs > Protein kinases > Receptor tyrosine kinases (RTK) > FGFR family > FGFR1 (CD331)
* Target-based classification of drugs > Protein kinases > Receptor tyrosine kinases (RTK) > FGFR family > FGFR2 (CD332)
* Target-based classification of drugs > Protein kinases > Receptor tyrosine kinases (RTK) > FGFR family > FGFR3 (CD333)

Comment
* Chemical structure group: DG03234
* Product (DG03234): D12405<JP>

Cross-references
* CAS: 1622204-21-0
* PubChem: 497620817
* PDB-CCD: A1LY1[PDBj]
